MNXR200759: reaction in the MetaNetX namespace

Reaction: anthranilate (MNXM188) + H(+) (MNXM1) + pyruvate (MNXM23) = (2S)-2-amino-4-deoxychorismate (MNXM2042)
Mass and charge balanced.
Compounds:
- anthranilate (MNXM188; chebi:16567), C7H6NO2, charge -1, SMILES NC1=C(C(=O)[O-])C=CC=C1
- H(+) (MNXM1; mnx:PROTON), H, charge 1, SMILES [H+]
- pyruvate (MNXM23; chebi:15361), C3H3O3, charge -1, SMILES CC(=O)C(=O)[O-]
- (2S)-2-amino-4-deoxychorismate (MNXM2042; chebi:58792), C10H10NO5, charge -1, SMILES C=C(O[C@H]1C=CC=C(C(=O)[O-])[C@@H]1[NH3+])C(=O)[O-]

The same reaction in each source database:
- MetaCyc RXN-22729: (2S)-2-amino-4-deoxy-chorismate => anthranilate + pyruvate + H+
- Rhea 55680: (2S)-2-amino-4-deoxychorismate = anthranilate + pyruvate + H(+)
